potassium periodate
Homo sapiens, Comparative Toxicogenomics Database, MeSH C037192

Potassium periodate results in decreased activity of protein:
- CA1, CA2, CA4, CA5A, CA9 (PMID 15664814)
